Pathway figure: How dopamine-mediated pathways from the A11 cell group in the dorsoposterior hypothalamus may modulate cortical and spinal excitability
Paper: Central and peripheral excitability in restless limbs syndrome. Amedeo De Grado, et al. Brain Commun. 2026;8(1). PMC12784252, F6

Caption: Schematic representation of how dopamine-mediated pathways from the A11 cell group in the dorsoposterior hypothalamus may modulate cortical and spinal excitability. In rodents, A11 neurons influence both cortical and spinal circuits, with dopaminergic tone exhibiting a circadian pattern (lowest at night). Based on existing literature and our results, we propose that nocturnal reduction of A11 input: (1) Cortex: may contribute to decreased intracortical inhibition (SICI and LICI) and altered higher-order sensory processing, potentially intensifying the cognitive experience of akathisia. (2) Spinal cord: may reduce inhibition in lamina I (red cross), resulting in spinal hyperexcitability and enhanced transmission from high-threshold muscle afferents (focal akathisia). (3) Muscle: may trigger compensatory activation of low-threshold proprioceptors during movement, which inhibit high-threshold afferents via spinal ‘gate-control’ mechanisms, offering temporary relief. RIII reflexes remain unaffected due to the non-nociceptive nature of the pathway. A11 = group of neuron cells located in the dorsoposterior hypothalamus. LICI = long-interval intracortical inhibition, SICI = short-interval intracortical inhibition. Created with BioRender. Available at: https://BioRender.com/ed6hy3l
